MNXR163528: reaction in the MetaNetX namespace

Reaction: acetyl-CoA (MNXM1104266) = 2-Hydroxyethyl-CoM (MNXM163655)
Not balanced or not checked.

The same reaction in each source database:
- KEGG R11898: 2-Hydroxyethyl-CoM <=> Acetyl-CoA
